dTDP-3-dimethylamino-3,6-dideoxy-alpha-D-galactopyranose (cpd21187) in ModelSEED biochemistry

formula C18H30N3O14P2, charge -1, mass 575.0; SMILES Cc1cn([C@H]2C[C@H](O)[C@@H](COP(=O)([O-])OP(=O)([O-])O[C@H]3O[C@H](C)[C@H](O)[C@H]([NH+](C)C)[C@H]3O)O2)c(=O)[nH]c1=O; InChIKey IJJNPDQFXCRKOA-ZESIZBGXSA-M

Synonyms: dTDP-D-ravidosamine; dTDP-alpha-D-ravidosamine; thymidine 5'-{3-[3,6-dideoxy-3-(dimethylazaniumyl)-alpha-D-galactopyranosyl] diphosphate}

KEGG C19948; MetaCyc CPD-13784; ChEBI 63304

Formed in:
- 2 S-Adenosyl-L-methionine + dTDP-3-amino-3,6-dideoxy-alpha-D-galactopyranose <=> 2 S-Adenosyl-homocysteine + 2 H+ + dTDP-3-dimethylamino-3,6-dideoxy-alpha-D-galactopyranose (rxn16662, EC 2.1.1.236)
Consumed in:
- Acetyl-CoA + dTDP-3-dimethylamino-3,6-dideoxy-alpha-D-galactopyranose <=> CoA + dTDP-4-acetyl-3-dimethylamino-3,6-dideoxy-alpha-D-galactopyranose (rxn47759)